One subsystem of iYL1228, a genome-scale metabolic model of Klebsiella pneumoniae subsp. pneumoniae MGH 78578: 5 reactions and 7 genes.

1. Glutaminase, EC 6.3.5.2, 4.3.3.6, 6.3.5.5, 1.4.7.1, 6.3.5.4, 3.5.1.2, 6.3.4.2, 1.4.1.13, 3.5.1.38
   L-Glutamine + H2O -> L-Glutamate + Ammonium  (cytosol)
   Genes: pabB or yneH

2. Glutamate dehydrogenase  NAD, EC 1.4.1.3, 1.4.1.2, 1.4.1.4
   L-Glutamate + H2O + NAD+ <-> 2-Oxoglutarate + H+ + NADH + Ammonium  (cytosol)
   Genes: gdhA or KPN_01492

3. Glutamate dehydrogenase (NADP), EC 1.4.1.13, 1.4.1.3, 1.4.1.4
   L-Glutamate + H2O + NADP+ <-> 2-Oxoglutarate + H+ + NADPH + Ammonium  (cytosol)
   Genes: gdhA or KPN_01492

4. Glutamate synthase (NADPH), EC 1.4.1.13
   2-Oxoglutarate + L-Glutamine + H+ + NADPH -> 2 L-Glutamate + NADP+  (cytosol)
   Genes: gltB and gltD

5. Glutaminase, EC 6.3.5.2, 4.3.3.6, 6.3.5.5, 1.4.7.1, 6.3.5.4, 3.5.1.2, 6.3.4.2, 1.4.1.13, 3.5.1.38
   L-Glutamine + H2O -> L-Glutamate + Ammonium  (periplasm)
   Genes: KPN_01165

Genes: gdhA, KPN_01492, pabB, yneH, KPN_01165, gltB, gltD

Subsystem: Glutamate Metabolism